Organism: Mus musculus
Source: miRTarBase
Content: experimentally tested microRNA to target interactions; genes are those of the organism named

Weak evidence from HITS-CLIP聽, PMID 24038734 (1):
Mgat4c

microRNA: hsa-miR-4797-5p
